# (+/-)-trans-Acenaphthene-1,2-diol
KEGG compound C04167

## Properties
- Formula: C12H10O2
- Exact mass: 186.0681
- Mol weight: 186.21

## Reactions
- (+/-)-trans-Acenaphthene-1,2-diol + 2 NADP+ <=> Acenaphthenequinone + 2 NADPH + 2 H+ (R04059, EC 1.10.1.1)

## Cross-references
- PubChem: 6849
- NIKKAJI: J2.747.126I
